MNXR116896: reaction in the MetaNetX namespace

Reaction: Gibberellin A9 + a reduced flavin + O2 = an oxidized flavin + 16alpha, 17-epoxy gibberellin A9 + H2O
Not balanced or not checked.
Compounds:
- Gibberellin A9 (MNXM1364193; keggC:C11863), C19H24O4, charge 0, SMILES C=C1C[C@]23C[C@H]1CC[C@H]2[C@@]12CCC[C@](C)(C(=O)O1)[C@H]2[C@@H]3C(=O)O
- a reduced flavin (MNXM728238; chebi:62787), C12H11N4O2*, charge 0, SMILES [*]N1C2=CC(C)=C(C)C=C2NC2=C1NC(=O)NC2=O
- O2 (MNXM735438; chebi:15379), O2, charge 0, SMILES O=O
- an oxidized flavin (MNXM729100; chebi:60531), C12H8N4O2*, charge -1, SMILES [*]N1C2=CC(C)=C(C)C=C2N=C2C(=O)[N-]C(=O)N=C21
- 16alpha, 17-epoxy gibberellin A9 (MNXM741718; metacycM:CPD-12354), C19H23O5, charge -1, SMILES C[C@@]12CCC[C@@]3(OC1=O)[C@@H]1CC[C@@H]4C[C@]1(CC41CO1)[C@@H](C(=O)[O-])[C@@H]32
- H2O (WATER; mnx:WATER), H2O, charge 0, SMILES [H]O[H]
EC numbers: 1.14.14

The same reaction in each source database:
- MetaCyc RXN-11388: gibberellin A9 + a reduced [NADPH-hemoprotein reductase] + dioxygen => 16alpha, 17-epoxy gibberellin A9 + an oxidized [NADPH-hemoprotein reductase] + H2O
